Pathway figure: Schematic representation of the suggested mechanisms of vasodilation in response to local applied pressure
Paper: Mechanisms of the cutaneous vasodilator response to local external pressure application in rats: involvement of CGRP, neurokinins, prostaglandins and NO. Bérengère Fromy, et al. Br J Pharmacol. 2000 Nov;131(6):1161-1171. PMC1572441, F7
Text mining of the figure suggests these Homo sapiens genes: S100A12, TAC3

Caption: Schematic representation of the suggested mechanisms of vasodilation in response to local applied pressure. Our results show that the local pressure stimulus leads to a release of CGRP and neuronal NO by the primary afferent nerves. CGRP then induces the release of NO by the endothelium and subsequent relaxation of vascular smooth muscle. The results suggest that prostaglandins are involved in PIV. They may act at different levels. Neuronal NO participates to this reflex probably through the release of endothelial NO due to CGRP. Neurokinins do not appear to have any role in this reflex. The level at which each antagonist functions is indicated. Antagonists are represented in oval, negative signs represent inhibitory effects and positive signs represent stimulatory effects on the pathway.
